A logical model

 {E2F1, ERG, FOS, JUN, NF_kB, p38, TCF, AR_ERG}; level 1 if active inputs are exactly {E2F1, ERG, FOS, JUN, NF_kB, p38, TCF, AR_ERG, mTORC1}; level 1 if active inputs are exactly {E2F1, ERG, FOS, JUN, NF_kB, p38, SHH}; level 1 if active inputs are exactly {E2F1, ERG, FOS, JUN, NF_kB, p38, SHH, mTORC1}; level 1 if active inputs are exactly {E2F1, ERG, FOS, JUN, NF_kB, p38, SHH, AR_ERG}; level 1 if active inputs are exactly {E2F1, ERG, FOS, JUN, NF_kB, p38, SHH, AR_ERG, mTORC1}; level 1 if active inputs are exactly {E2F1, ERG, FOS, JUN, NF_kB, p38, SHH, TCF}; level 1 if active inputs are exactly {E2F1, ERG, FOS, JUN, NF_kB, p38, SHH, TCF, mTORC1}; level 1 if active inputs are exactly {E2F1, ERG, FOS, JUN, NF_kB, p38, SHH, TCF, AR_ERG}; level 1 if active inputs are exactly {E2F1, ERG, FOS, JUN, NF_kB, p38, SHH, TCF, AR_ERG, mTORC1}; level 1 if active inputs are exactly {E2F1, ERG, FOS, JUN, GLI}; level 1 if active inputs are exactly {E2F1, ERG, FOS, JUN, GLI, mTORC1}; level 1 if active inputs are exactly {E2F1, ERG, FOS, JUN, GLI, AR_ERG}; level 1 if active inputs are exactly {E2F1, ERG, FOS, JUN, GLI, AR_ERG, mTORC1}; level 1 if active inputs are exactly {E2F1, ERG, FOS, JUN, GLI, TCF}; level 1 if active inputs are exactly {E2F1, ERG, FOS, JUN, GLI, TCF, mTORC1}; level 1 if active inputs are exactly {E2F1, ERG, FOS, JUN, GLI, TCF, AR_ERG}; level 1 if active inputs are exactly {E2F1, ERG, FOS, JUN, GLI, TCF, AR_ERG, mTORC1}; level 1 if active inputs are exactly {E2F1, ERG, FOS, JUN, GLI, SHH}; level 1 if active inputs are exactly {E2F1, ERG, FOS, JUN, GLI, SHH, mTORC1}; level 1 if active inputs are exactly {E2F1, ERG, FOS, JUN, GLI, SHH, AR_ERG}; level 1 if active inputs are exactly {E2F1, ERG, FOS, JUN, GLI, SHH, AR_ERG, mTORC1}; level 1 if active inputs are exactly {E2F1, ERG, FOS, JUN, GLI, SHH, TCF}; level 1 if active inputs are exactly {E2F1, ERG, FOS, JUN, GLI, SHH, TCF, mTORC1}; level 1 if active inputs are exactly {E2F1, ERG, FOS, JUN, GLI, SHH, TCF, AR_ERG}; level 1 if active inputs are exactly {E2F1, ERG, FOS, JUN, GLI, SHH, TCF, AR_ERG, mTORC1}; level 1 if active inputs are exactly {E2F1, ERG, FOS, JUN, GLI, p38}; level 1 if active inputs are exactly {E2F1, ERG, FOS, JUN, GLI, p38, mTORC1}; level 1 if active inputs are exactly {E2F1, ERG, FOS, JUN, GLI, p38, AR_ERG}; level 1 if active inputs are exactly {E2F1, ERG, FOS, JUN, GLI, p38, AR_ERG, mTORC1}; level 1 if active inputs are exactly {E2F1, ERG, FOS, JUN, GLI, p38, TCF}; level 1 if active inputs are exactly {E2F1, ERG, FOS, JUN, GLI, p38, TCF, mTORC1}; level 1 if active inputs are exactly {E2F1, ERG, FOS, JUN, GLI, p38, TCF, AR_ERG}; level 1 if active inputs are exactly {E2F1, ERG, FOS, JUN, GLI, p38, TCF, AR_ERG, mTORC1}; level 1 if active inputs are exactly {E2F1, ERG, FOS, JUN, GLI, p38, SHH}; level 1 if active inputs are exactly {E2F1, ERG, FOS, JUN, GLI, p38, SHH, mTORC1}; level 1 if active inputs are exactly {E2F1, ERG, FOS, JUN, GLI, p38, SHH, AR_ERG}; level 1 if active inputs are exactly {E2F1, ERG, FOS, JUN, GLI, p38, SHH, AR_ERG, mTORC1}; level 1 if active inputs are exactly {E2F1, ERG, FOS, JUN, GLI, p38, SHH, TCF}; level 1 if active inputs are exactly {E2F1, ERG, FOS, JUN, GLI, p38, SHH, TCF, mTORC1}; level 1 if active inputs are exactly {E2F1, ERG, FOS, JUN, GLI, p38, SHH, TCF, AR_ERG}; level 1 if active inputs are exactly {E2F1, ERG, FOS, JUN, GLI, p38, SHH, TCF, AR_ERG, mTORC1}; level 1 if active inputs are exactly {E2F1, ERG, FOS, JUN, GLI, NF_kB}; level 1 if active inputs are exactly {E2F1, ERG, FOS, JUN, GLI, NF_kB, mTORC1}; level 1 if active inputs are exactly {E2F1, ERG, FOS, JUN, GLI, NF_kB, AR_ERG}; level 1 if active inputs are exactly {E2F1, ERG, FOS, JUN, GLI, NF_kB, AR_ERG, mTORC1}; level 1 if active inputs are exactly {E2F1, ERG, FOS, JUN, GLI, NF_kB, TCF}; level 1 if active inputs are exactly {E2F1, ERG, FOS, JUN, GLI, NF_kB, TCF, mTORC1}; level 1 if active inputs are exactly {E2F1, ERG, FOS, JUN, GLI, NF_kB, TCF, AR_ERG}; level 1 if active inputs are exactly {E2F1, ERG, FOS, JUN, GLI, NF_kB, TCF, AR_ERG, mTORC1}; level 1 if active inputs are exactly {E2F1, ERG, FOS, JUN, GLI, NF_kB, SHH}; level 1 if active inputs are exactly {E2F1, ERG, FOS, JUN, GLI, NF_kB, SHH, mTORC1}; level 1 if active inputs are exactly {E2F1, ERG, FOS, JUN, GLI, NF_kB, SHH, AR_ERG}; level 1 if active inputs are exactly {E2F1, ERG, FOS, JUN, GLI, NF_kB, SHH, AR_ERG, mTORC1}; level 1 if active inputs are exactly {E2F1, ERG, FOS, JUN, GLI, NF_kB, SHH, TCF}; level 1 if active inputs are exactly {E2F1, ERG, FOS, JUN, GLI, NF_kB, SHH, TCF, mTORC1}; level 1 if active inputs are exactly {E2F1, ERG, FOS, JUN, GLI, NF_kB, SHH, TCF, AR_ERG}; level 1 if active inputs are exactly {E2F1, ERG, FOS, JUN, GLI, NF_kB, SHH, TCF, AR_ERG, mTORC1}; level 1 if active inputs are exactly {E2F1, ERG, FOS, JUN, GLI, NF_kB, p38}; level 1 if active inputs are exactly {E2F1, ERG, FOS, JUN, GLI, NF_kB, p38, mTORC1}; level 1 if active inputs are exactly {E2F1, ERG, FOS, JUN, GLI, NF_kB, p38, AR_ERG}; level 1 if active inputs are exactly {E2F1, ERG, FOS, JUN, GLI, NF_kB, p38, AR_ERG, mTORC1}; level 1 if active inputs are exactly {E2F1, ERG, FOS, JUN, GLI, NF_kB, p38, TCF}; level 1 if active inputs are exactly {E2F1, ERG, FOS, JUN, GLI, NF_kB, p38, TCF, mTORC1}; level 1 if active inputs are exactly {E2F1, ERG, FOS, JUN, GLI, NF_kB, p38, TCF, AR_ERG}; level 1 if active inputs are exactly {E2F1, ERG, FOS, JUN, GLI, NF_kB, p38, TCF, AR_ERG, mTORC1}; level 1 if active inputs are exactly {E2F1, ERG, FOS, JUN, GLI, NF_kB, p38, SHH}; level 1 if active inputs are exactly {E2F1, ERG, FOS, JUN, GLI, NF_kB, p38, SHH, mTORC1}; level 1 if active inputs are exactly {E2F1, ERG, FOS, JUN, GLI, NF_kB, p38, SHH, AR_ERG}; level 1 if active inputs are exactly {E2F1, ERG, FOS, JUN, GLI, NF_kB, p38, SHH, AR_ERG, mTORC1}; level 1 if active inputs are exactly {E2F1, ERG, FOS, JUN, GLI, NF_kB, p38, SHH, TCF}; level 1 if active inputs are exactly {E2F1, ERG, FOS, JUN, GLI, NF_kB, p38, SHH, TCF, mTORC1}; level 1 if active inputs are exactly {E2F1, ERG, FOS, JUN, GLI, NF_kB, p38, SHH, TCF, AR_ERG}; level 1 if active inputs are exactly {E2F1, ERG, FOS, JUN, GLI, NF_kB, p38, SHH, TCF, AR_ERG, mTORC1}; level 1 if active inputs are exactly {E2F1, ERG, ERK}; level 1 if active inputs are exactly {E2F1, ERG, ERK, mTORC1}; level 1 if active inputs are exactly {E2F1, ERG, ERK, AR_ERG}; level 1 if active inputs are exactly {E2F1, ERG, ERK, AR_ERG, mTORC1}; level 1 if active inputs are exactly {E2F1, ERG, ERK, TCF}; level 1 if active inputs are exactly {E2F1, ERG, ERK, TCF, mTORC1}; level 1 if active inputs are exactly {E2F1, ERG, ERK, TCF, AR_ERG}; level 1 if active inputs are exactly {E2F1, ERG, ERK, TCF, AR_ERG, mTORC1}; level 1 if active inputs are exactly {E2F1, ERG, ERK, SHH}; level 1 if active inputs are exactly {E2F1, ERG, ERK, SHH, mTORC1}; level 1 if active inputs are exactly {E2F1, ERG, ERK, SHH, AR_ERG}; level 1 if active inputs are exactly {E2F1, ERG, ERK, SHH, AR_ERG, mTORC1}; level 1 if active inputs are exactly {E2F1, ERG, ERK, SHH, TCF}; level 1 if active inputs are exactly {E2F1, ERG, ERK, SHH, TCF, mTORC1}; level 1 if active inputs are exactly {E2F1, ERG, ERK, SHH, TCF, AR_ERG}; level 1 if active inputs are exactly {E2F1, ERG, ERK, SHH, TCF, AR_ERG, mTORC1}; level 1 if active inputs are exactly {E2F1, ERG, ERK, p38}; level 1 if active inputs are exactly {E2F1, ERG, ERK, p38, mTORC1}; level 1 if active inputs are exactly {E2F1, ERG, ERK, p38, AR_ERG}; level 1 if active inputs are exactly {E2F1, ERG, ERK, p38, AR_ERG, mTORC1}; level 1 if active inputs are exactly {E2F1, ERG, ERK, p38, TCF}; level 1 if active inputs are exactly {E2F1, ERG, ERK, p38, TCF, mTORC1}; level 1 if active inputs are exactly {E2F1, ERG, ERK, p38, TCF, AR_ERG}; level 1 if active inputs are exactly {E2F1, ERG, ERK, p38, TCF, AR_ERG, mTORC1}; level 1 if active inputs are exactly {E2F1, ERG, ERK, p38, SHH}; level 1 if active inputs are exactly {E2F1, ERG, ERK, p38, SHH, mTORC1}; level 1 if active inputs are exactly {E2F1, ERG, ERK, p38, SHH, AR_ERG}; level 1 if active inputs are exactly {E2F1, ERG, ERK, p38, SHH, AR_ERG, mTORC1}; level 1 if active inputs are exactly {E2F1, ERG, ERK, p38, SHH, TCF}; level 1 if active inputs are exactly {E2F1, ERG, ERK, p38, SHH, TCF, mTORC1}; level 1 if active inputs are exactly {E2F1, ERG, ERK, p38, SHH, TCF, AR_ERG}; level 1 if active inputs are exactly {E2F1, ERG, ERK, p38, SHH, TCF, AR_ERG, mTORC1}; level 1 if active inputs are exactly {E2F1, ERG, ERK, NF_kB}; level 1 if active inputs are exactly {E2F1, ERG, ERK, NF_kB, mTORC1}; level 1 if active inputs are exactly {E2F1, ERG, ERK, NF_kB, AR_ERG}; level 1 if active inputs are exactly {E2F1, ERG, ERK, NF_kB, AR_ERG, mTORC1}; level 1 if active inputs are exactly {E2F1, ERG, ERK, NF_kB, TCF}; level 1 if active inputs are exactly {E2F1, ERG, ERK, NF_kB, TCF, mTORC1}; level 1 if active inputs are exactly {E2F1, ERG, ERK, NF_kB, TCF, AR_ERG}; level 1 if active inputs are exactly {E2F1, ERG, ERK, NF_kB, TCF, AR_ERG, mTORC1}; level 1 if active inputs are exactly {E2F1, ERG, ERK, NF_kB, SHH}; level 1 if active inputs are exactly {E2F1, ERG, ERK, NF_kB, SHH, mTORC1}; level 1 if active inputs are exactly {E2F1, ERG, ERK, NF_kB, SHH, AR_ERG}; level 1 if active inputs are exactly {E2F1, ERG, ERK, NF_kB, SHH, AR_ERG, mTORC1}; level 1 if active inputs are exactly {E2F1, ERG, ERK, NF_kB, SHH, TCF}; level 1 if active inputs are exactly {E2F1, ERG, ERK, NF_kB, SHH, TCF, mTORC1}; level 1 if active inputs are exactly {E2F1, ERG, ERK, NF_kB, SHH, TCF, AR_ERG}; level 1 if active inputs are exactly {E2F1, ERG, ERK, NF_kB, SHH, TCF, AR_ERG, mTORC1}; level 1 if active inputs are exactly {E2F1, ERG, ERK, NF_kB, p38}; level 1 if active inputs are exactly {E2F1, ERG, ERK, NF_kB, p38, mTORC1}; level 1 if active inputs are exactly {E2F1, ERG, ERK, NF_kB, p38, AR_ERG}; level 1 if active inputs are exactly {E2F1, ERG, ERK, NF_kB, p38, AR_ERG, mTORC1}; level 1 if active inputs are exactly {E2F1, ERG, ERK, NF_kB, p38, TCF}; level 1 if active inputs are exactly {E2F1, ERG, ERK, NF_kB, p38, TCF, mTORC1}; level 1 if active inputs are exactly {E2F1, ERG, ERK, NF_kB, p38, TCF, AR_ERG}; level 1 if active inputs are exactly {E2F1, ERG, ERK, NF_kB, p38, TCF, AR_ERG, mTORC1}; level 1 if active inputs are exactly {E2F1, ERG, ERK, NF_kB, p38, SHH}; level 1 if active inputs are exactly {E2F1, ERG, ERK, NF_kB, p38, SHH, mTORC1}; level 1 if active inputs are exactly {E2F1, ERG, ERK, NF_kB, p38, SHH, AR_ERG}; level 1 if active inputs are exactly {E2F1, ERG, ERK, NF_kB, p38, SHH, AR_ERG, mTORC1}; level 1 if active inputs are exactly {E2F1, ERG, ERK, NF_kB, p38, SHH, TCF}; level 1 if active inputs are exactly {E2F1, ERG, ERK, NF_kB, p38, SHH, TCF, mTORC1}; level 1 if active inputs are exactly {E2F1, ERG, ERK, NF_kB, p38, SHH, TCF, AR_ERG}; level 1 if active inputs are exactly {E2F1, ERG, ERK, NF_kB, p38, SHH, TCF, AR_ERG, mTORC1}; level 1 if active inputs are exactly {E2F1, ERG, ERK, GLI}; level 1 if active inputs are exactly {E2F1, ERG, ERK, GLI, mTORC1}; level 1 if active inputs are exactly {E2F1, ERG, ERK, GLI, AR_ERG}; level 1 if active inputs are exactly {E2F1, ERG, ERK, GLI, AR_ERG, mTORC1}; level 1 if active inputs are exactly {E2F1, ERG, ERK, GLI, TCF}; level 1 if active inputs are exactly {E2F1, ERG, ERK, GLI, TCF, mTORC1}; level 1 if active inputs are exactly {E2F1, ERG, ERK, GLI, TCF, AR_ERG}; level 1 if active inputs are exactly {E2F1, ERG, ERK, GLI, TCF, AR_ERG, mTORC1}; level 1 if active inputs are exactly {E2F1, ERG, ERK, GLI, SHH}; level 1 if active inputs are exactly {E2F1, ERG, ERK, GLI, SHH, mTORC1}; level 1 if active inputs are exactly {E2F1, ERG, ERK, GLI, SHH, AR_ERG}; level 1 if active inputs are exactly {E2F1, ERG, ERK, GLI, SHH, AR_ERG, mTORC1}; level 1 if active inputs are exactly {E2F1, ERG, ERK, GLI, SHH, TCF}; level 1 if active inputs are exactly {E2F1, ERG, ERK, GLI, SHH, TCF, mTORC1}; level 1 if active inputs are exactly {E2F1, ERG, ERK, GLI, SHH, TCF, AR_ERG}; level 1 if active inputs are exactly {E2F1, ERG, ERK, GLI, SHH, TCF, AR_ERG, mTORC1}; level 1 if active inputs are exactly {E2F1, ERG, ERK, GLI, p38}; level 1 if active inputs are exactly {E2F1, ERG, ERK, GLI, p38, mTORC1}; level 1 if active inputs are exactly {E2F1, ERG, ERK, GLI, p38, AR_ERG}; level 1 if active inputs are exactly {E2F1, ERG, ERK, GLI, p38, AR_ERG, mTORC1}; level 1 if active inputs are exactly {E2F1, ERG, ERK, GLI, p38, TCF}; level 1 if active inputs are exactly {E2F1, ERG, ERK, GLI, p38, TCF, mTORC1}; level 1 if active inputs are exactly {E2F1, ERG, ERK, GLI, p38, TCF, AR_ERG}; level 1 if active inputs are exactly {E2F1, ERG, ERK, GLI, p38, TCF, AR_ERG, mTORC1}; level 1 if active inputs are exactly {E2F1, ERG, ERK, GLI, p38, SHH}; level 1 if active inputs are exactly {E2F1, ERG, ERK, GLI, p38, SHH, mTORC1}; level 1 if active inputs are exactly {E2F1, ERG, ERK, GLI, p38, SHH, AR_ERG}; level 1 if active inputs are exactly {E2F1, ERG, ERK, GLI, p38, SHH, AR_ERG, mTORC1}; level 1 if active inputs are exactly {E2F1, ERG, ERK, GLI, p38, SHH, TCF}; level 1 if active inputs are exactly {E2F1, ERG, ERK, GLI, p38, SHH, TCF, mTORC1}; level 1 if active inputs are exactly {E2F1, ERG, ERK, GLI, p38, SHH, TCF, AR_ERG}; level 1 if active inputs are exactly {E2F1, ERG, ERK, GLI, p38, SHH, TCF, AR_ERG, mTORC1}; level 1 if active inputs are exactly {E2F1, ERG, ERK, GLI, NF_kB}; level 1 if active inputs are exactly {E2F1, ERG, ERK, GLI, NF_kB, mTORC1}; level 1 if active inputs are exactly {E2F1, ERG, ERK, GLI, NF_kB, AR_ERG}; level 1 if active inputs are exactly {E2F1, ERG, ERK, GLI, NF_kB, AR_ERG, mTORC1}; level 1 if active inputs are exactly {E2F1, ERG, ERK, GLI, NF_kB, TCF}; level 1 if active inputs are exactly {E2F1, ERG, ERK, GLI, NF_kB, TCF, mTORC1}; level 1 if active inputs are exactly {E2F1, ERG, ERK, GLI, NF_kB, TCF, AR_ERG}; level 1 if active inputs are exactly {E2F1, ERG, ERK, GLI, NF_kB, TCF, AR_ERG, mTORC1}; level 1 if active inputs are exactly {E2F1, ERG, ERK, GLI, NF_kB, SHH}; level 1 if active inputs are exactly {E2F1, ERG, ERK, GLI, NF_kB, SHH, mTORC1}; level 1 if active inputs are exactly {E2F1, ERG, ERK, GLI, NF_kB, SHH, AR_ERG}; level 1 if active inputs are exactly {E2F1, ERG, ERK, GLI, NF_kB, SHH, AR_ERG, mTORC1}; level 1 if active inputs are exactly {E2F1, ERG, ERK, GLI, NF_kB, SHH, TCF}; level 1 if active inputs are exactly {E2F1, ERG, ERK, GLI, NF_kB, SHH, TCF, mTORC1}; level 1 if active inputs are exactly {E2F1, ERG, ERK, GLI, NF_kB, SHH, TCF, AR_ERG}; level 1 if active inputs are exactly {E2F1, ERG, ERK, GLI, NF_kB, SHH, TCF, AR_ERG, mTORC1}; level 1 if active inputs are exactly {E2F1, ERG, ERK, GLI, NF_kB, p38}; level 1 if active inputs are exactly {E2F1, ERG, ERK, GLI, NF_kB, p38, mTORC1}; level 1 if active inputs are exactly {E2F1, ERG, ERK, GLI, NF_kB, p38, AR_ERG}; level 1 if active inputs are exactly {E2F1, ERG, ERK, GLI, NF_kB, p38, AR_ERG, mTORC1}; level 1 if active inputs are exactly {E2F1, ERG, ERK, GLI, NF_kB, p38, TCF}; level 1 if active inputs are exactly {E2F1, ERG, ERK, GLI, NF_kB, p38, TCF, mTORC1}; level 1 if active inputs are exactly {E2F1, ERG, ERK, GLI, NF_kB, p38, TCF, AR_ERG}; level 1 if active inputs are exactly {E2F1, ERG, ERK, GLI, NF_kB, p38, TCF, AR_ERG, mTORC1}; level 1 if active inputs are exactly {E2F1, ERG, ERK, GLI, NF_kB, p38, SHH}; level 1 if active inputs are exactly {E2F1, ERG, ERK, GLI, NF_kB, p38, SHH, mTORC1}; level 1 if active inputs are exactly {E2F1, ERG, ERK, GLI, NF_kB, p38, SHH, AR_ERG}; level 1 if active inputs are exactly {E2F1, ERG, ERK, GLI, NF_kB, p38, SHH, AR_ERG, mTORC1}; level 1 if active inputs are exactly {E2F1, ERG, ERK, GLI, NF_kB, p38, SHH, TCF}; level 1 if active inputs are exactly {E2F1, ERG, ERK, GLI, NF_kB, p38, SHH, TCF, mTORC1}; level 1 if active inputs are exactly {E2F1, ERG, ERK, GLI, NF_kB, p38, SHH, TCF, AR_ERG}; level 1 if active inputs are exactly {E2F1, ERG, ERK, GLI, NF_kB, p38, SHH, TCF, AR_ERG, mTORC1}; level 1 if active inputs are exactly {E2F1, ERG, ERK, JUN}; level 1 if active inputs are exactly {E2F1, ERG, ERK, JUN, mTORC1}; level 1 if active inputs are exactly {E2F1, ERG, ERK, JUN, AR_ERG}; level 1 if active inputs are exactly {E2F1, ERG, ERK, JUN, AR_ERG, mTORC1}; level 1 if active inputs are exactly {E2F1, ERG, ERK, JUN, TCF}; level 1 if active inputs are exactly {E2F1, ERG, ERK, JUN, TCF, mTORC1}; level 1 if active inputs are exactly {E2F1, ERG, ERK, JUN, TCF, AR_ERG}; level 1 if active inputs are exactly {E2F1, ERG, ERK, JUN, TCF, AR_ERG, mTORC1}; level 1 if active inputs are exactly {E2F1, ERG, ERK, JUN, SHH}; level 1 if active inputs are exactly {E2F1, ERG, ERK, JUN, SHH, mTORC1}; level 1 if active inputs are exactly {E2F1, ERG, ERK, JUN, SHH, AR_ERG}; level 1 if active inputs are exactly {E2F1, ERG, ERK, JUN, SHH, AR_ERG, mTORC1}; level 1 if active inputs are exactly {E2F1, ERG, ERK, JUN, SHH, TCF}; level 1 if active inputs are exactly {E2F1, ERG, ERK, JUN, SHH, TCF, mTORC1}; level 1 if active inputs are exactly {E2F1, ERG, ERK, JUN, SHH, TCF, AR_ERG}; level 1 if active inputs are exactly {E2F1, ERG, ERK, JUN, SHH, TCF, AR_ERG, mTORC1}; level 1 if active inputs are exactly {E2F1, ERG, ERK, JUN, p38}; level 1 if active inputs are exactly {E2F1, ERG, ERK, JUN, p38, mTORC1}; level 1 if active inputs are exactly {E2F1, ERG, ERK, JUN, p38, AR_ERG}; level 1 if active inputs are exactly {E2F1, ERG, ERK, JUN, p38, AR_ERG, mTORC1}; level 1 if active inputs are exactly {E2F1, ERG, ERK, JUN, p38, TCF}; level 1 if active inputs are exactly {E2F1, ERG, ERK, JUN, p38, TCF, mTORC1}; level 1 if active inputs are exactly {E2F1, ERG, ERK, JUN, p38, TCF, AR_ERG}; level 1 if active inputs are exactly {E2F1, ERG, ERK, JUN, p38, TCF, AR_ERG, mTORC1}; level 1 if active inputs are exactly {E2F1, ERG, ERK, JUN, p38, SHH}; level 1 if active inputs are exactly {E2F1, ERG, ERK, JUN, p38, SHH, mTORC1}; level 1 if active inputs are exactly {E2F1, ERG, ERK, JUN, p38, SHH, AR_ERG}; level 1 if active inputs are exactly {E2F1, ERG, ERK, JUN, p38, SHH, AR_ERG, mTORC1}; level 1 if active inputs are exactly {E2F1, ERG, ERK, JUN, p38, SHH, TCF}; level 1 if active inputs are exactly {E2F1, ERG, ERK, JUN, p38, SHH, TCF, mTORC1}; level 1 if active inputs are exactly {E2F1, ERG, ERK, JUN, p38, SHH, TCF, AR_ERG}; level 1 if active inputs are exactly {E2F1, ERG, ERK, JUN, p38, SHH, TCF, AR_ERG, mTORC1}; level 1 if active inputs are exactly {E2F1, ERG, ERK, JUN, NF_kB}; level 1 if active inputs are exactly {E2F1, ERG, ERK, JUN, NF_kB, mTORC1}; level 1 if active inputs are exactly {E2F1, ERG, ERK, JUN, NF_kB, AR_ERG}; level 1 if active inputs are exactly {E2F1, ERG, ERK, JUN, NF_kB, AR_ERG, mTORC1}; level 1 if active inputs are exactly {E2F1, ERG, ERK, JUN, NF_kB, TCF}; level 1 if active inputs are exactly {E2F1, ERG, ERK, JUN, NF_kB, TCF, mTORC1}; level 1 if active inputs are exactly {E2F1, ERG, ERK, JUN, NF_kB, TCF, AR_ERG}; level 1 if active inputs are exactly {E2F1, ERG, ERK, JUN, NF_kB, TCF, AR_ERG, mTORC1}; level 1 if active inputs are exactly {E2F1, ERG, ERK, JUN, NF_kB, SHH}; level 1 if active inputs are exactly {E2F1, ERG, ERK, JUN, NF_kB, SHH, mTORC1}; level 1 if active inputs are exactly {E2F1, ERG, ERK, JUN, NF_kB, SHH, AR_ERG}; level 1 if active inputs are exactly {E2F1, ERG, ERK, JUN, NF_kB, SHH, AR_ERG, mTORC1}; level 1 if active inputs are exactly {E2F1, ERG, ERK, JUN, NF_kB, SHH, TCF}; level 1 if active inputs are exactly {E2F1, ERG, ERK, JUN, NF_kB, SHH, TCF, mTORC1}; level 1 if active inputs are exactly {E2F1, ERG, ERK, JUN, NF_kB, SHH, TCF, AR_ERG}; level 1 if active inputs are exactly {E2F1, ERG, ERK, JUN, NF_kB, SHH, TCF, AR_ERG, mTORC1}; level 1 if active inputs are exactly {E2F1, ERG, ERK, JUN, NF_kB, p38}; level 1 if active inputs are exactly {E2F1, ERG, ERK, JUN, NF_kB, p38, mTORC1}; level 1 if active inputs are exactly {E2F1, ERG, ERK, JUN, NF_kB, p38, AR_ERG}; level 1 if active inputs are exactly {E2F1, ERG, ERK, JUN, NF_

This is defaultID (GINsim logical model, repository sybila/biodivine-boolean-models). (part 14 of 16)